A compound

[Properties]
Formula: C14H16N2O7
Exact mass: 324.0958
Mol weight: 324.29

[Classification]
Phytochemical compounds > Amino acid related compounds > Betalains > Betaxanthins

Name of this compound: Portulacaxanthin I
KEGG compound C08564

[Cross-references]
CAS: 11042-69-6
PubChem: 10757
KNApSAcK: C00001603
NIKKAJI: J2.766.290K
